Chitooligosaccharide deacetylase ChbG (chbG, b1733, UniProt P37794)

Organism: Escherichia coli K-12 MG1655
EC: 3.5.1.105
General function: polysaccharide catabolic process
Specific function: ChbG is essential for growth on the acetylated chitooligosaccharides chitobiose and chitotriose but is dispensable for growth on cellobiose and chitosan dimer, the deacetylated form of chitobiose. Deacetylation of chitobiose-6-P and chitotriose-6-P is necessary for both the activation of the chb promoter by the regulatory protein ChbR and the hydrolysis of phosphorylated beta-glucosides by the phospho-beta-glucosidase ChbF. Catalyzes the removal of only one acetyl group from chitobiose-6-P to yield monoacetylchitobiose-6-P, the inducer of ChbR and the substrate of ChbF. It can also use chitobiose and chitotriose as substrates.

Reactions
Diacetylchitobiose-6-phosphate + Water => N'-monoacetylchitobiose-6'-phosphate + Acetic acid

Metabolites
Acetic acid; Diacetylchitobiose-6-phosphate; Water

Gene Ontology
Function: chitin catabolic process; chitin disaccharide deacetylase activity; cytoplasm; deacetylase activity; diacetylchitobiose catabolic process; metal ion binding; polysaccharide catabolic process